RHEA:83703: dTTP + kanamycin A = 4'-thymidylylkanamycin A + diphosphate

Left side:
- dTTP [dTTP(4−)]: CHEBI:37568; formula C10H13N2O14P3, charge -4; SMILES Cc1cn([C@H]2C[C@H](O)[C@@H](COP(=O)([O-])OP(=O)([O-])OP(=O)([O-])[O-])O2)c(=O)[nH]c1=O
- kanamycin A [kanamycin A(4+)]: CHEBI:58214; formula C18H40N4O11, charge 4; SMILES [NH3+]C[C@H]1O[C@H](O[C@H]2[C@H](O)[C@@H](O[C@H]3O[C@H](CO)[C@@H](O)[C@H]([NH3+])[C@H]3O)[C@H]([NH3+])C[C@@H]2[NH3+])[C@H](O)[C@@H](O)[C@@H]1O
Right side:
- 4'-thymidylylkanamycin A [4'-thymidylylkanamycin A(3+)]: CHEBI:233209; formula C28H52N6O18P, charge 3; SMILES Cc1cn([C@H]2C[C@H](O)[C@@H](COP(=O)([O-])O[C@H]3[C@H](O)[C@@H](O)[C@@H](O[C@H]4[C@H](O)[C@@H](O[C@H]5O[C@H](CO)[C@@H](O)[C@H]([NH3+])[C@H]5O)[C@H]([NH3+])C[C@@H]4[NH3+])O[C@@H]3C[NH3+])O2)c(=O)[nH]c1=O
- diphosphate [diphosphate(3−)]: CHEBI:33019; formula HO7P2, charge -3; SMILES O=P([O-])([O-])OP(=O)([O-])O
Reaction SMILES (left to right): CC1=CN([C@H]2C[C@H](O)[C@@H](COP(=O)([O-])OP(=O)([O-])OP(=O)([O-])[O-])O2)C(=O)NC1=O.[NH3+]C[C@H]1O[C@H](O[C@H]2[C@H](O)[C@@H](O[C@H]3O[C@H](CO)[C@@H](O)[C@H]([NH3+])[C@H]3O)[C@H]([NH3+])C[C@@H]2[NH3+])[C@H](O)[C@@H](O)[C@@H]1O>>CC1=CN([C@H]2C[C@H](O)[C@@H](COP(=O)([O-])O[C@H]3[C@H](O)[C@@H](O)[C@@H](O[C@H]4[C@H](O)[C@@H](O[C@H]5O[C@H](CO)[C@@H](O)[C@H]([NH3+])[C@H]5O)[C@H]([NH3+])C[C@@H]4[NH3+])O[C@@H]3C[NH3+])O2)C(=O)NC1=O.O=P([O-])([O-])OP(=O)([O-])O
Status: approved, chemically balanced.

Enzymes curated in Swiss-Prot (2 proteins, 2 organisms):
- Staphylococcus aureus: knt, Aminoglycoside nucleotidyltransferase (4') (P05057; experimental; PMID:21040710)
- Bacillus sp: knt, Aminoglycoside nucleotidyltransferase (4') (P05058; by similarity)

Literature: PMID:21040710
